EC 7.4.2.1: ABC-type polar-amino-acid transporter (BRENDA) (part 2 of 2)

Chiva, R.; Baiges, I.; Mas, A.; Guillamon, J.M. The role of GAP1 gene in the nitrogen metabolism of Saccharomyces cerevisiae during wine fermentation (2009), J. Appl. Microbiol., 107, 235-244.
Organisms: Saccharomyces cerevisiae
Protein: wine production strain QA23, gene gap1
Natural substrates and products: Gap1p transports all naturally occurring amino acids
Variants: construction of a gap1 mutant of a wine strain, fermentation rate, biomass production and nitrogen consumption of the gap1 mutant compared to its parental strain during fermentations with different nitrogen concentrations shows that the fermentation capacity of the gap1 mutant strain is impaired in the nitrogen-limited and -excessive conditions. The nitrogen consumption rates of wild-type strain and mutant are different for some amino acids, especially those affected by nitrogen catabolite repression, NCR. The deletion of GAP1 gene also modifies the gene expression of other permeases, phenotype, overview
Cloning: gene gap1, DNA and amino acid sequence analysis, expression analysis of wild-type and mutant enzymes in strain QA23
Names used: GAP1; Gap1 permease; Gap1p; general amino acid permease

Van Zeebroeck, G.; Bonini, B.M.; Versele, M.; Thevelein, J.M. Transport and signaling via the amino acid binding site of the yeast Gap1 amino acid transceptor (2009), Nat. Chem. Biol., 5, 45-52.
Organisms: Saccharomyces cerevisiae
Natural substrates and products: ATP + H2O + polar amino acid/out -> ADP + phosphate + polar amino acid/in; Gap1 is a transporting amino acid transceptor that triggers the activation of the protein kinase A pathway
Substrates and products: ATP + H2O + citrulline/out -> ADP + phosphate + citrulline/in; ATP + H2O + polar amino acid/out -> ADP + phosphate + polar amino acid/in (Ser388 and Val389 are exposed into the amino acid binding site for transport, also used by agonist action for signaling)
Cofactors: ATP
Inhibitors (-): Arg-Phe-Phe (noncompetitive); L-Asp-gamma-L-Phe (competitive); L-Leu-Gly (competitive); Leu-Met-NH2; inhibition of agonist activity by the inhibitor molecules, overveiw
Ki: 0.105 mM for L-Asp-gamma-L-Phe; 0.19 mM for L-Leu-Gly
Localisation: plasma membrane
Variants: I394 (site-directed mutagenesis, the mutation strongly affects both transport and signaling with citrulline and other amino acids); mutation of each of the amino acid residues V381, I382, L383, I384, A385, L387, S388, V389, G390, N391, A393, A396, S398, R399, T400, M401, A403, l404, and A405 to cysteine does not affect transport or signaling by the enzyme; S392C (site-directed mutagenesis, the mutation strongly affects both transport and signaling with citrulline and other amino acids); V386C (site-directed mutagenesis, the mutation strongly affects both transport and signaling with citrulline and other amino acids); V402C (site-directed mutagenesis, the mutation strongly affects both transport and signaling with citrulline and other amino acids); Y395C (site-directed mutagenesis, the mutation strongly affects both transport and signaling with citrulline and other amino acids)
Names used: amino acid transceptor; GAP1; transporting amino acid transceptor

Igarashi, S.; Osawa, M.; Ozawa, S.; Shimada, I. Backbone resonance assignments for the ligand binding subunit of the histidine permease complex (HisJ) from Escherichia coli, under histidine-bound and unbound states (2010), Biomol. NMR Assign., 4, 17-20.
Organisms: Escherichia coli
Natural substrates and products: 1H, 13C, and 15N backbone resonance assignments for apo HisJ and holo HisJ from Escherichia coli. Structural information about the interactions between HisJ and HisQM and to clarify the mechanism of the histidine transfer from the periplasm to the cytoplasm
Substrates and products: ATP + H2O + His/out -> ADP + phosphate + His/in
Localisation: membrane
Cloning: expressed in Escherichia coli BL21
Names used: HisJ (histidine binding subunit of the histidine permease); histidine permease

Inbar, E.; Canepa, G.E.; Carrillo, C.; Glaser, F.; Suter Grotemeyer, M.; Rentsch, D.; Zilberstein, D.; Pereira, C.A. Lysine transporters in human trypanosomatid pathogens (2012), Amino Acids, 42, 347-360.
Organisms: Leishmania donovani, Trypanosoma cruzi
Protein: Q208R5 (gene LdAAP7) [Leishmania donovani]; Tc00.1047053511545.80 (Q4DMS3) (gene TcAAP7) [Trypanosoma cruzi]
Natural substrates and products: ATP + H2O + L-lysine/out -> ADP + phosphate + L-lysine/in [Leishmania donovani, Trypanosoma cruzi]; ATP + H2O + polar amino acid/out -> ADP + phosphate + polar amino acid/in [Leishmania donovani, Trypanosoma cruzi]
Substrates and products: specificity of L-lysine transport in wild-type cells and in recombinantly parasite AAP7 expressing yeast 22DELTA7AA cells, overview [Leishmania donovani]; specificity of L-lysine transport in wild-type cells, overview [Trypanosoma cruzi]
Activators (+): L-asparagine (slight activation) [Trypanosoma cruzi]; L-cysteine (slight activation) [Leishmania donovani]; L-threonine (slight activation) [Leishmania donovani]
Inhibitors (-): glycine [Trypanosoma cruzi]; L-aspartate (slight inhibition) [Leishmania donovani]; L-cysteine [Trypanosoma cruzi]; L-histidine (slight inhibition) [Trypanosoma cruzi]; L-methionine [Trypanosoma cruzi]; L-threonine [Trypanosoma cruzi]; no or poor inhibition by L-alanine, L-asparagine, L-arginine, L-proline, L-serine, glycine, L-methionine, L-threonine, L-histidine, and L-cysteine [Leishmania donovani]; no inhibition by L-aspartate, L-arginine, L-asparagine, L-alanine, and L-serine [Trypanosoma cruzi]; proline [Trypanosoma cruzi]
KM: 0.00736 mM for L-lysine/out (pH 4.5, 30°C, recombinant enzyme) [Leishmania donovani]
Function: evolution (the enzyme belongs to the large amino acid/auxin permease family) [Leishmania donovani]
Localisation: cell surface [Leishmania donovani]; flagellum [Leishmania donovani]; membrane [Leishmania donovani]; membrane (mainly to a membrane-bound structure or invagination close to the kinetoplast, the latter corresponding to the flagellar pocket or associated structures, such as the cytostome or contractile vacuole) [Trypanosoma cruzi]
Source tissue: epimastigote [Trypanosoma cruzi]; promastigote [Leishmania donovani]
pH optimum: 4.5 (recombinant enzyme) [Leishmania donovani]; 7 (assay at) [Trypanosoma cruzi]
Temperature optimum: 28 °C (assay at) [Trypanosoma cruzi]; 30 °C (assay at) [Leishmania donovani]
Cloning: gene LdAAP7, phylogenetic analysis, functional expression in enzyme-deficient Saccharomyces cerevisiae mutant strain 22DELTA7AA [Leishmania donovani]; gene TcAAP7, phylogenetic analysis, functional expression in enzyme-deficient Saccharomyces cerevisiae mutant strain 22DELTA7AA. Functional overexpression of GFP-tagged TcAAP7 [Trypanosoma cruzi]
Names used: AAP7 [Leishmania donovani, Trypanosoma cruzi]; amino acid permease 7 [Leishmania donovani]; lysine permease [Leishmania donovani, Trypanosoma cruzi]; lysine-specific permease [Leishmania donovani, Trypanosoma cruzi]

Kraidlova, L.; Van Zeebroeck, G.; Van Dijck, P.; Sychrova, H. The Candida albicans GAP gene family encodes permeases involved in general and specific amino acid uptake and sensing (2011), Eukaryot. Cell, 10, 1219-1229.
Organisms: Candida albicans
Protein: six genes CaGap1-CaGap6
Function: evolution (the enzyme belongs to the GAP gene family); physiological function (Candida albicans Gap2, CaGap2, is the true orthologue of Saccharomyces cerevisiae Gap1, which not only mediates the uptake of most amino acids but also functions as a receptor for the activation of protein kinase A, as it transports all tested amino acids. The other CaGap proteins have narrower substrate specificities though CaGap1 and CaGap6 transport several structurally unrelated amino acids. CaGap1, CaGap2, and CaGap6 also function as sensors, e.g. for methionine. CaGap permeases communicate to the intracellular signal transduction pathway)
Cloning: genes CaGap1-CaGap6, phylogenetic analysis, expression in Saccharomyces cerevisiae
Names used: GAP1; general amino acid permease

Ruiz, J.; Haneburger, I.; Jung, K. Identification of ArgP and Lrp as transcriptional regulators of lysP, the gene encoding the specific lysine permease of Escherichia coli (2011), J. Bacteriol., 193, 2536-2548.
Organisms: Escherichia coli
Protein: diverse strains, gene lysP
Natural substrates and products: ATP + H2O + L-lysine/out -> ADP + phosphate + L-lysine/in
Function: metabolism (LysR-type ArgP and global regulator Lrp are transcriptional regulators of gene lysP, which is also regulated by the concentration of exogenous available lysine. Lysine-loaded ArgP and arginine-loaded ArgP compete at the lysP promoter. ArgP binds to the lysP promoter/control region at a T-N11-A motif in the presence and absence of lysine. Lysine-loaded ArgP prevents lysP transcription at the promoter clearance step and is a major regulator of lysP expression, Lrp modulates lysP transcription under lysine-limiting conditions by direct binding to its control region)
Names used: lysine permease; lysine-specific transporter; LysP

Cain, N.E.; Kaiser, C.A. Transport activity-dependent intracellular sorting of the yeast general amino acid permease (2011), Mol. Biol. Cell, 22, 1919-1929.
Organisms: Saccharomyces cerevisiae
Substrates and products: ATP + H2O + citrulline/out -> ADP + phosphate + citrulline/in; ATP + H2O + glycine/out -> ADP + phosphate + glycine/in; ATP + H2O + L-alanine/out -> ADP + phosphate + L-alanine/in; ATP + H2O + L-arginine/out -> ADP + phosphate + L-arginine/in; ATP + H2O + L-glutamate/out -> ADP + phosphate + L-glutamate/in; ATP + H2O + L-lysine/out -> ADP + phosphate + L-lysine/in; ATP + H2O + L-phenylalanine/out -> ADP + phosphate + L-phenylalanine/in; ATP + H2O + L-threonine/out -> ADP + phosphate + L-threonine/in; the GTG motif of Gap1p is involved in amino acid binding
Inhibitors (-): citrulline; reversible inactivation of intrinsic Gap1p activity at the cell surface by amino acids requires active transport through Gap1p
IC50: 0.027 mM for citrulline (Gap mutant K9R,K16R/A297V, pH and temperature not specified in the publication); 0.0309 mM for citrulline (Gap mutant K9R,K16R, pH and temperature not specified in the publication)
KM: Michaelis-Menten kinetics; 0.0127 mM for glycine/out (Gap mutant K9R,K16R/A297V, pH and temperature not specified in the publication); 0.02 mM for glycine/out (Gap mutant K9R,K16R, pH and temperature not specified in the publication)
Function: malfunction (trafficking of Gap1p mutants with altered substrate specificity and transport activity, overview)
Localisation: endosome (when amino acids are scarce Gap1p is sorted to the plasma membrane, whereas when amino acids are abundant Gap1p is sorted from the trans-Golgi through the multivesicular endosome and to the vacuole requiring direct recognition of transport substrates); amino acids govern the propensity of Gap1p to recycle from the multivesicular endosome to the plasma membrane. Gap1p redistributes from the multivesicular endosome to the plasma membrane and that this recycling relies on the same machinery required for vesicular trafficking between the trans-Golgi and the plasma membrane; plasma membrane (when amino acids are scarce Gap1p is sorted to the plasma membrane, whereas when amino acids are abundant Gap1p is sorted from the trans-Golgi through the multivesicular endosome and to the vacuole requiring direct recognition of transport substrates); vacuole (when amino acids are scarce Gap1p is sorted to the plasma membrane, whereas when amino acids are abundant Gap1p is sorted from the trans-Golgi through the multivesicular endosome and to the vacuole requiring direct recognition of transport substrates)
Variants: A297V (site-directed mutagenesis, the catalytically inactive mutant does not respond to complex amino acid mixtures and constitutively sorts Gap1p to the plasma membrane. The mutant shows reduced activity with altered specificity compared to the wild-type enzyme and does not transport basic amino acids, its trafficking is also not regulated by these amino acids. The mutant has a specific defect in transport of positively charged amino acids); K9R/K16R (site-directed mutagenesis, the mutant shows reduced activity with altered specificity compared to the wild-type enzyme); K9R/K16R/A297V (site-directed mutagenesis, the mutant shows reduced activity with altered specificity compared to the wild-type enzyme); T106K (site-directed mutagenesis, the GTG motif mutant enzyme localized to the plasma membrane normally)
Cloning: expression of Gap1 mutants and of GFP-tagged Gap1p in a gap1DELTA car1DELTA sec6-4 strain that shows temperature sensitivity at 36°C
Names used: Gap1p; general amino acid permease

Svennerstam, H.; Jaemtgard, S.; Ahmad, I.; Huss-Danell, K.; Naesholm, T.; Ganeteg, U. Transporters in Arabidopsis roots mediating uptake of amino acids at naturally occurring concentrations (2011), New Phytol., 191, 459-467.
Organisms: Arabidopsis thaliana, Arabidopsis thaliana Col-0
Substrates and products: ATP + H2O + L-alanine/out -> ADP + phosphate + L-alanine/in [Arabidopsis thaliana, Arabidopsis thaliana Col-0]; ATP + H2O + L-aspartate/out -> ADP + phosphate + L-aspartate/in [Arabidopsis thaliana, Arabidopsis thaliana Col-0]; ATP + H2O + L-glutamate/out -> ADP + phosphate + L-glutamate/in [Arabidopsis thaliana, Arabidopsis thaliana Col-0]; ATP + H2O + L-glutamine/out -> ADP + phosphate + glutamine/in [Arabidopsis thaliana]; ATP + H2O + L-histidine/out -> ADP + phosphate + L-histidine/in [Arabidopsis thaliana, Arabidopsis thaliana Col-0]; ATP + H2O + neutral amino acid/out -> ADP + phosphate + neutral amino acid/in [Arabidopsis thaliana]; LHT1 displays high affinity for neutral amino acids, L-His, and acidic amino acids. Amino acid permease 1 mediates uptake of several neutral amino acids as well as L-Glu and L-His but, similar to LHT1, activity for L-Arg and L-Lys is not detected [Arabidopsis thaliana, Arabidopsis thaliana Col-0]
KM: 0.041 mM for L-glutamine/out (wild-type LHT1, pH 5.8, temperature not specified in the publication) [Arabidopsis thaliana]
Source tissue: root [Arabidopsis thaliana]; shoot [Arabidopsis thaliana]
Variants: overexpression of LHT1 in Arabidopsis thaliana results in increased uptake, with uptake rates of between 219 and 456% of wild-type uptake, and saturating kinetics for L-Gln and increased but linear kinetics for L-Ala, L-Asp and L-Glu, in comparison to the wild-type plant. In the LHT1 mutant, uptake of L-Gln, L-Ala, L-Glu and L-Asp is greatly reduced by on average 61-85% over the entire concentration range, while the uptake of L-Arg and L-Lys is unaffected. AAP1 mutants do not display any major differences in the uptake of any of the amino acids tested [Arabidopsis thaliana]
pH optimum: 5.8 (assay at) [Arabidopsis thaliana]
Names used: AAP1 [Arabidopsis thaliana]; amino acid permease 1 [Arabidopsis thaliana]; LHT1 [Arabidopsis thaliana]; lysine histidine transporter 1 [Arabidopsis thaliana]

Merhi, A.; Gerard, N.; Lauwers, E.; Prevost, M.; Andre, B. Systematic mutational analysis of the intracellular regions of yeast Gap1 permease (2011), PLoS ONE, 6, e18457.
Organisms: Saccharomyces cerevisiae
Specific activity: 0.0004-0.0387 µmol/min/mg (activities of diverse mutant enzymes, overview, pH and temperature not specified in the publication); 0.0332 µmol/min/mg (wild-type Gap1 amino acid uptake activity, pH and temperature not specified in the publication)
Expression: down-regulated (down-regulation of the mutant Gap1 permeases by ammonium, four gap1 mutants altered in the N-terminal tail resist ammonium-induced down-regulation, overview. Role of ubiquitin and acceptor lysines in constitutive down-regulation of mutant Gap1 proteins)
Localisation: plasma membrane (Gap1 comprises 12 transmembrane domains flanked by cytosol-facing N- and C-terminal tails)
Variants: generation of 47 mutant proteins reaching the plasma membrane normally, of two that are unstable and rapidly down-regulated even when the nitrogen source is poor. Six other mutants are totally inactive and another four, altered in a 16-amino-acid sequence in the N-terminal tail, are resistant to ammonium-induced down-regulation. Finally, a mutation in L6 causes missorting of Gap1 from the secretory pathway to the vacuole. Detailed overview
Subunits: Gap1 comprises 12 transmembrane domains flanked by cytosol-facing N- and C-terminal tails. The N-terminal tail of Gap1 contains the acceptor lysines for ubiquitylation and its C-terminmal tail includes a sequence essential to exit from the endoplasmic reticulum
Cloning: expression of mutant enzymes in strains EK008 and EN121
Names used: amino acid permease; GAP1; Gap1 permease

Huseinovic, A.; Dekker, S.J.; Boogaard, B.; Vermeulen, N.P.E.; Kooter, J.M.; Vos, J.C. Acetaminophen reduces the protein levels of high affinity amino acid permeases and causes tryptophan depletion (2018), Amino Acids, 50, 1377-1390 .
Organisms: Saccharomyces cerevisiae, Saccharomyces cerevisiae BY4741
Natural substrates and products: ATP + H2O + L-histidine-[L-histidine-binding protein][side 1] -> ADP + phosphate + L-histidine[side 2] + [L-histidine-binding protein][side 1] [Saccharomyces cerevisiae, Saccharomyces cerevisiae BY4741]
Stability: acetaminophen causes degradation of the enzyme [Saccharomyces cerevisiae]
Names used: AAP [Saccharomyces cerevisiae]; amino acid permease [Saccharomyces cerevisiae]; Hip1 [Saccharomyces cerevisiae]

Price, D.R.; Wilson, A.C.; Luetje, C.W. Proton-dependent glutamine uptake by aphid bacteriocyte amino acid transporter ApGLNT1 (2015), Biochim. Biophys. Acta, 1848, 2085-2091 .
Organisms: Acyrthosiphon pisum
Protein: ACYPI001018 (F8RL01)
Natural substrates and products: ATP + H2O + L-glutamine-[L-glutamine-binding protein][side 1] -> ADP + phosphate + L-glutamine[side 2] + [L-glutamine-binding protein][side 1] (the enzyme is specific for glutamine)
KM: 5.4 mM for L-glutamine-[L-glutamine-binding protein][side 1] (at pH 6.0 and 25°C)
Function: physiological function (the enzyme generates inward glutamine-dependent currents and regulates glutamine import into bacteriocytes)
Localisation: membrane
Source tissue: bacteriocyte
pH optimum: 5 (maximum glutamine uptake occurs at extracellular pH 5.0, and is significantly reduced as extracellular pH increases to pH 8.0)
Cloning: expressed in Xenopus laevis oocytes
Names used: ACYPI001018; GLNT1; glutamine transporter 1

Li, Y.; Han, H.; Yin, J.; Zheng, J.; Zhu, X.; Li, T.; Yin, Y. Effects of glutamate and aspartate on growth performance, serum amino acids, and amino acid transporters in piglets (2018), Food Agric. Immunol., 29, 675-687 .
Organisms: Sus scrofa
Protein: SLC7A7 (A8HG48), SLC6A19 (F1S025), SLC7A1 (Q5DT24)
Substrates and products: ATP + H2O + L-aspartate-[L-aspartate-binding protein][side 1] -> ADP + phosphate + L-aspartate[side 2] + [L-aspartate-binding protein][side 1]; ATP + H2O + L-glutamate-[L-glutamate-binding protein][side 1] -> ADP + phosphate + L-glutamate[side 2] + [L-glutamate-binding protein][side 1]
Source tissue: liver
Names used: SLC6A19; SLC7A1; SLC7A7

Yang, H.; Stierhof, Y.D.; Ludewig, U. The putative cationic amino acid transporter 9 is targeted to vesicles and may be involved in plant amino acid homeostasis (2015), Front. Plant Sci., 6, 212 .
Organisms: Arabidopsis thaliana
Protein: cultivar Wassilewskija
Natural substrates and products: ATP + H2O + polar amino acid-[polar amino acid-binding protein][side 1] -> ADP + phosphate + polar amino acid[side 2] + [polar amino acid-binding protein][side 1]
Localisation: vesicular membrane
Names used: CAT9; cationic amino acid transporter 9

Xia, J.; Yang, Z.; Gong, C.; Xie, W.; Pan, H.; Guo, Z.; Zheng, H.; Yang, X.; Sun, X.; Kang, S.; Yang, F.; Wu, Q.; Wang, S.; Cong, B.; Teng, X.; Zhang, Y. Genome-wide identification and expression analysis of amino acid transporters in the whitefly, Bemisia tabaci (Gennadius) (2017), Int. J. Biol. Sci., 13, 735-747 .
Organisms: Bemisia tabaci
Protein: whitefly, biotype B
Substrates and products: the enzyme catalyzes the transmembrane transport of single amino acid, multiple amino acids, auxin (indole-3-acetic acid) or gamma-aminobutyric acid
Function: malfunction (suppression of two enzyme genes (AAAP15 and AAAP21) significantly increases the mortality of adult whiteflies); metabolism (the enzyme catalyzes the transmembrane transport of single amino acid, multiple amino acids, auxin (indole-3-acetic acid) or gamma-aminobutyric acid)
Localisation: membrane
Names used: AAAP; AAT; amino acid transporter; amino acid/auxin permease

Escudero, L.; Mariscal, V.; Flores, E. Functional dependence between septal protein SepJ from Anabaena sp. strain PCC 7120 and an amino acid ABC-Type uptake transporter (2015), J. Bacteriol., 197, 2721-2730 .
Organisms: Nostoc sp. PCC 7120 = FACHB-418, Synechococcus elongatus, Synechococcus elongatus PCC 7942
Natural substrates and products: ATP + H2O + L-glutamate-[L-glutamate-binding protein][side 1] -> ADP + phosphate + L-glutamate[side 2] + [L-glutamate-binding protein][side 1] [Synechococcus elongatus, Nostoc sp. PCC 7120 = FACHB-418, Synechococcus elongatus PCC 7942]
Cloning: expressed in Synechococcus elongates strain CSLE5 [Nostoc sp. PCC 7120 = FACHB-418]
Names used: ABC-type transporter for polar amino acids [Synechococcus elongatus, Nostoc sp. PCC 7120 = FACHB-418]; ATP-binding-cassette type transporter for polar amino acids [Synechococcus elongatus, Nostoc sp. PCC 7120 = FACHB-418]; DmeA [Synechococcus elongatus]; SepJ [Nostoc sp. PCC 7120 = FACHB-418]

Fulyani, F.; Schuurman-Wolters, G.; Slotboom, D.; Poolman, B. Relative rates of amino acid import via the ABC transporter GlnPQ determine the growth performance of Lactococcus lactis (2015), J. Bacteriol., 198, 477-485 .
Organisms: Lactococcus lactis, Lactococcus lactis NZ9000
Substrates and products: ATP + H2O + L-asparagine-[L-asparagine-binding protein][side 1] -> ADP + phosphate + L-asparagine[side 2] + [L-asparagine-binding protein][side 1] [Lactococcus lactis, Lactococcus lactis NZ9000]; ATP + H2O + L-glutamic acid-[L-glutamic acid-binding protein][side 1] -> ADP + phosphate + L-glutamic acid[side 2] + [L-glutamic acid-binding protein][side 1] [Lactococcus lactis, Lactococcus lactis NZ9000]; ATP + H2O + L-glutamine-[L-glutamine-binding protein][side 1] -> ADP + phosphate + L-glutamine[side 2] + [L-glutamine-binding protein][side 1] (the enzyme is the only transport system for L-glutamine but not for L-glutamic acid and L-asparagine) [Lactococcus lactis, Lactococcus lactis NZ9000]
Cloning: expressed in Lactococcus lactis strain GKW9000 [Lactococcus lactis]
Names used: GlnPQ [Lactococcus lactis]

Garneau, M.G.; Tan, Q.; Tegeder, M. Function of pea amino acid permease AAP6 in nodule nitrogen metabolism and export, and plant nutrition (2018), J. Exp. Bot., 69, 5205-5219 .
Organisms: Pisum sativum
Protein: cultivar Bohatyr
Natural substrates and products: ATP + H2O + L-asparagine-[L-asparagine-binding protein][side 1] -> ADP + phosphate + L-asparagine[side 2] + [L-asparagine-binding protein][side 1]
Function: malfunction (shoot and root nitrogen supply are strongly decreased in enzyme-silenced plants, while nitrogen fixation and nodule metabolism are up-regulated in these plants); metabolism (the enzyme is a key player in nitrogen retrieval from the apoplasm into inner cortex cells for nodule export)
Localisation: membrane
Source tissue: root; root nodule; root nodule cortex
Names used: AAP6

Boudko, D.Y.; Tsujimoto, H.; Rodriguez, S.D.; Meleshkevitch, E.A.; Price, D.P.; Drake, L.L.; Hansen, I.A. Substrate specificity and transport mechanism of amino-acid transceptor Slimfast from Aedes aegypti (2015), Nat. Commun., 6, 8546 .
Organisms: Aedes aegypti
Protein: Slif (Q16N01)
Natural substrates and products: ATP + H2O + L-arginine-[L-arginine -binding protein][side 1] -> ADP + phosphate + L-arginine[side 2] + [L-arginine-binding protein][side 1]
Substrates and products: ATP + H2O + L-arginine-[L-arginine-binding protein][side 1] -> ADP + phosphate + L-arginine[side 2] + [L-arginine-binding protein][side 1] (preferred amino acid); ATP + H2O + L-citrulline-[L-citrulline-binding protein][side 1] -> ADP + phosphate + L-citrulline[side 2] + [L-citrulline-binding protein][side 1]; ATP + H2O + L-histidine-[L-histidine-binding protein][side 1] -> ADP + phosphate + L-histidine[side 2] + [L-histidine-binding protein][side 1]; ATP + H2O + L-lysine-[L-lysine-binding protein][side 1] -> ADP + phosphate + L-lysine[side 2] + [L-lysine-binding protein][side 1]; ATP + H2O + L-ornithine-[L-ornithine-binding protein][side 1] -> ADP + phosphate + L-ornithine[side 2] + [L-ornithine-binding protein][side 1]; no activity with betaine, gamma-aminobutyric acid, and taurine; the enzyme also generates significant inward currents for neutral aliphatic (Ile, Leu, Met), aromatic (Phe, Trp, Tyr) and even acidic amino acids; the enzyme transports essential cationic and neutral amino acids with preference for L-arginine
Metals and ions: Na+ (dependent on)
Cloning: expressed in Xenopus laevis oocytes
Names used: amino-acid transceptor Slimfast; Slif

Mueller, K.E.; Zampieri, R.A.; Aoki, J.I.; Muxel, S.M.; Nerland, A.H.; Floeter-Winter, L.M. Amino acid permease 3 (aap3) coding sequence as a target for Leishmania identification and diagnosis of leishmaniases using high resolution melting analysis (2018), Parasit. Vectors, 11, 421 .
Organisms: Leishmania amazonensis, Leishmania braziliensis, Leishmania guyanensis, Leishmania lainsoni, Leishmania major, Leishmania mexicana, Leishmania naiffi, Leishmania shawi, Leishmania tropica, Leishmania donovani, Leishmania infantum
Protein: Q86G79 [Leishmania donovani]; AAP3 (A4I6I1) [Leishmania infantum]
Natural substrates and products: ATP + H2O + L-arginine-[L-arginine-binding protein][side 1] -> ADP + phosphate + L-arginine[side 2] + [L-arginine-binding protein][side 1] [Leishmania mexicana, Leishmania amazonensis, Leishmania major, Leishmania braziliensis, Leishmania tropica, Leishmania donovani, Leishmania infantum, Leishmania guyanensis, Leishmania lainsoni, Leishmania naiffi, Leishmania shawi]
Source tissue: promastigote [Leishmania mexicana, Leishmania amazonensis, Leishmania major, Leishmania braziliensis, Leishmania tropica, Leishmania donovani, Leishmania infantum, Leishmania guyanensis, Leishmania lainsoni, Leishmania naiffi, Leishmania shawi]
Application: medicine (the enzyme is used as a target for Leishmania identification and diagnosis of leishmaniases) [Leishmania mexicana, Leishmania amazonensis, Leishmania major, Leishmania braziliensis, Leishmania tropica, Leishmania donovani, Leishmania infantum, Leishmania guyanensis, Leishmania lainsoni, Leishmania naiffi, Leishmania shawi]
Names used: aap3 [Leishmania mexicana, Leishmania amazonensis, Leishmania major, Leishmania braziliensis, Leishmania tropica, Leishmania donovani, Leishmania infantum, Leishmania guyanensis, Leishmania lainsoni, Leishmania naiffi, Leishmania shawi]; amino acid permease 3 [Leishmania mexicana, Leishmania amazonensis, Leishmania major, Leishmania braziliensis, Leishmania tropica, Leishmania donovani, Leishmania infantum, Leishmania guyanensis, Leishmania lainsoni, Leishmania naiffi, Leishmania shawi]

Ganeteg, U.; Ahmad, I.; Jaemtgard, S.; Aguetoni-Cambui, C.; Inselsbacher, E.; Svennerstam, H.; Schmidt, S.; Naesholm, T. Amino acid transporter mutants of Arabidopsis provides evidence that a non-mycorrhizal plant acquires organic nitrogen from agricultural soil (2017), Plant Cell Environ., 40, 413-423 .
Organisms: Arabidopsis thaliana
Protein: ecotype Columbia-0
Natural substrates and products: ATP + H2O + L-glutamine-[L-glutamine-binding protein][side 1] -> ADP + phosphate + L-glutamine[side 2] + [L-glutamine-binding protein][side 1]
Function: physiological function (the enzyme is crucial for plant uptake of organic nitrogen from soil)
Localisation: membrane
Source tissue: root
Names used: LHT1; lysine histidine transporter 1

Aoki, J.I.; Muxel, S.M.; Zampieri, R.A.; Acuna, S.M.; Fernandes, J.C.R.; Vanderlinde, R.H.; Sales, M.C.O.P.; Floeter-Winter, L.M. L-arginine availability and arginase activity Characterization of amino acid permease 3 in Leishmania amazonensis (2017), PLoS Negl. Trop. Dis., 11, e0006025 .
Organisms: Leishmania amazonensis, Leishmania amazonensis MHOM/BR/1973/2269
Natural substrates and products: ATP + H2O + L-arginine-[L-arginine-binding protein][side 1] -> ADP + phosphate + L-arginine[side 2] + [L-arginine-binding protein][side 1] [Leishmania amazonensis, Leishmania amazonensis MHOM/BR/1973/2269]
Expression: up-regulated (an increase of temperature from 25 to 34°C increases the enzyme level in plasma membrane, independently of pH and L-arginine availability) [Leishmania amazonensis]
Localisation: glycosome [Leishmania amazonensis]; plasma membrane [Leishmania amazonensis]
Source tissue: amastigote [Leishmania amazonensis]; promastigote [Leishmania amazonensis]
Names used: aap3 [Leishmania amazonensis]; amino acid permease 3 [Leishmania amazonensis]

Pfannmueller, A.; Wagner, D.; Sieber, C.; Schoenig, B.; Boeckstaens, M.; Marini, A.M.; Tudzynski, B. The general amino acid permease FfGap1 of Fusarium fujikuroi is sorted to the vacuole in a nitrogen-dependent, but Npr1 kinase-independent manner (2015), PLoS ONE, 10, e0125487 .
Organisms: Fusarium fujikuroi, Fusarium fujikuroi IMI58289
Substrates and products: ATP + H2O + L-glutamate-[L-glutamate-binding protein][side 1] -> ADP + phosphate + L-glutamate[side 2] + [L-glutamate-binding protein][side 1] [Fusarium fujikuroi, Fusarium fujikuroi IMI58289]; ATP + H2O + L-glutamine-[L-glutamine-binding protein][side 1] -> ADP + phosphate + L-glutamine[side 2] + [L-glutamine-binding protein][side 1] [Fusarium fujikuroi, Fusarium fujikuroi IMI58289]
Localisation: plasma membrane [Fusarium fujikuroi]; vacuole [Fusarium fujikuroi]
Names used: FFUJ_09118 [Fusarium fujikuroi]; GAP1 [Fusarium fujikuroi]

Guo, N.; Hu, J.; Yan, M.; Qu, H.; Luo, L.; Tegeder, M.; Xu, G. Oryza sativa lysine-histidine-type transporter 1 functions in root uptake and root-to-shoot allocation of amino acids in rice (2020), Plant J., 103, 395-411.
Organisms: Oryza sativa Japonica Group
Substrates and products: ATP + H2O + L-asparagine-[L-asparagine-binding protein][side 1] -> ADP + phosphate + L-asparagine[side 2] + [L-asparagine-binding protein][side 1]; ATP + H2O + L-aspartate-[L-aspartate-binding protein][side 1] -> ADP + phosphate + L-aspartate[side 2] + [L-aspartate-binding protein][side 1]; ATP + H2O + L-glutamate-[L-glutamate-binding protein][side 1] -> ADP + phosphate + L-glutamate[side 2] + [L-glutamate-binding protein][side 1]
KM: 0.048 mM for L-glutamate-[L-glutamate-binding protein][side 1] (whole cell import assay in transgenic yeast, pH not specified in the publication, 30°C); 0.055 mM for L-aspartate-[L-aspartate-binding protein][side 1] (whole cell import assay in transgenic yeast, pH not specified in the publication, 30°C); 0.074 mM for L-aspartate-[L-aspartate-binding protein][side 1] (whole cell import assay in transgenic yeast, pH not specified in the publication, 30°C)
Function: physiological function (when expressed in yeast, LHT1 supports cell growth on a broad spectrum of amino acids, and effectively transports aspartate, asparagine and glutamate. Knockout of LHT1 in subsp. japonica results in reduced root uptake of amino acids. In 15N-amino acid-fed mutants versus wild-type, a higher percentage of 15N remains in roots instead of being allocated to the shoot. 15N-ammonium uptake and subsequently the delivery of root-synthesized amino acids to LHT1 mutant shoots are also significantly decreased)
Source tissue: leaf; root (including root hairs, epidermis, cortex and stele)
Names used: LHT1; LOC_Os08g03350; lysine-histidine-type transporter 1